Curated chemical-gene interactions, Comparative Toxicogenomics Database (part 13 of 14)
Organism: Mus musculus

- Chloroquine inhibits the reaction [Methylmercury Compounds promotes the reaction [[the compound co-treated with Dexamethasone co-treated with INS protein] results in increased lipid droplet formation]], in 3T3-L1 Cells, Intracellular Space (PMID 36708982)
- Chlorpyrifos promotes the reaction [[Dexamethasone co-treated with the compound co-treated with INS1 protein] results in increased lipid droplet formation], in 3T3-L1 Cells (PMID 32017950)
- Curcumin inhibits the reaction [butylbenzyl phthalate promotes the reaction [[INS protein co-treated with Dexamethasone co-treated with the compound] results in increased lipid droplet formation]], in 3T3-L1 Cells (PMID 28595985)
- Curcumin inhibits the reaction [[INS protein co-treated with Dexamethasone co-treated with the compound] results in increased lipid droplet formation], in 3T3-L1 Cells (PMID 28595985)
- daidzein promotes the reaction [[the compound co-treated with Dexamethasone co-treated with INS protein] results in increased lipid droplet formation], in 3T3-L1 Cells (PMID 30920877)
- [Dexamethasone co-treated with the compound co-treated with INS1 protein] results in increased lipid droplet formation, in 3T3-L1 Cells (PMID 32017950, 32220626, 36152787)
- [Dexamethasone co-treated with the compound co-treated with INS1 protein] results in increased lipid droplet formation, in 3T3-L1 Cells, Intracellular Space (PMID 34302803)
- [Dexamethasone co-treated with the compound co-treated with INS1 protein] results in increased lipid droplet formation, in Mesenchymal Stem Cells, Cells, Cultured (PMID 28921615)
- [Dexamethasone co-treated with the compound co-treated with INS protein] results in increased lipid droplet formation, in 3T3-L1 Cells (PMID 26164185)
- [Dexamethasone co-treated with INS1 protein co-treated with the compound co-treated with perfluorooctanoic acid] results in increased lipid droplet formation, in 3T3-L1 Cells, Fibroblasts (PMID 29094436)
- Genistein promotes the reaction [[the compound co-treated with Dexamethasone co-treated with INS protein] results in increased lipid droplet formation], in 3T3-L1 Cells (PMID 30920877)
- Glycyrrhizic Acid inhibits the reaction [[Dexamethasone co-treated with the compound co-treated with INS1 protein] results in increased lipid droplet formation], in 3T3-L1 Cells, Intracellular Space (PMID 34302803)
- hispidulin inhibits the reaction [[the compound co-treated with Dexamethasone co-treated with INS protein co-treated with Indomethacin] results in increased lipid droplet formation], in 3T3-L1 Cells (PMID 30055130)
- [INS1 protein co-treated with Dexamethasone co-treated with the compound] results in increased lipid droplet formation, in 3T3-L1 Cells (PMID 30446312)
- INS1 protein inhibits the reaction [Vitamin K 3 inhibits the reaction [[the compound co-treated with Dexamethasone co-treated with INS1 protein] results in increased lipid droplet formation]], in 3T3-L1 Cells (PMID 33945810)
- [INS protein co-treated with Dexamethasone co-treated with the compound] results in increased lipid droplet formation, in 3T3-L1 Cells (PMID 28242765, 28595985, 30611848)
- [INS protein co-treated with Dexamethasone co-treated with the compound] results in increased lipid droplet formation, in 3T3-L1 Cells, Adipocytes (PMID 32023857)
- [INS protein co-treated with Dexamethasone co-treated with the compound] results in increased lipid droplet formation, in Bone Marrow, Mesenchymal Stem Cells (PMID 32553695)
- lactucin inhibits the reaction [[INS protein co-treated with Dexamethasone co-treated with the compound] results in increased lipid droplet formation], in 3T3-L1 Cells, Adipocytes (PMID 32023857)
- [lactucin inhibits the reaction [[INS protein co-treated with Dexamethasone co-treated with the compound] results in increased lipid droplet formation]] which results in decreased expression of CDK2 protein, in 3T3-L1 Cells, Adipocytes (PMID 32023857)
- [lactucin inhibits the reaction [[INS protein co-treated with Dexamethasone co-treated with the compound] results in increased lipid droplet formation]] which results in increased expression of CDKN1A mRNA, in 3T3-L1 Cells, Adipocytes (PMID 32023857)
- [lactucin inhibits the reaction [[INS protein co-treated with Dexamethasone co-treated with the compound] results in increased lipid droplet formation]] which results in increased expression of CDKN1A protein, in 3T3-L1 Cells, Adipocytes (PMID 32023857)
- [lactucin inhibits the reaction [[INS protein co-treated with Dexamethasone co-treated with the compound] results in increased lipid droplet formation]] which results in increased expression of CDKN1B protein, in 3T3-L1 Cells, Adipocytes (PMID 32023857)
- Methylmercury Compounds promotes the reaction [[the compound co-treated with Dexamethasone co-treated with INS protein] results in increased lipid droplet formation], in 3T3-L1 Cells, Intracellular Space (PMID 36708982)
- MIR155 inhibits the reaction [[2-ethylhexyldiphenylphosphate co-treated with Dexamethasone co-treated with the compound co-treated with INS1 protein] results in increased lipid droplet formation], in 3T3-L1 Cells (PMID 36764644)
- [mono-(2-ethylhexyl)phthalate co-treated with Dexamethasone co-treated with the compound co-treated with INS1 protein] results in increased lipid droplet formation, in Mesenchymal Stem Cells, Cells, Cultured (PMID 28921615)
- nuciferine inhibits the reaction [[Dexamethasone co-treated with the compound co-treated with INS protein] results in increased lipid droplet formation], in 3T3-L1 Cells (PMID 26164185)
- pronuciferine inhibits the reaction [[Dexamethasone co-treated with the compound co-treated with INS protein] results in increased lipid droplet formation], in 3T3-L1 Cells (PMID 26164185)
- Raloxifene Hydrochloride inhibits the reaction [[the compound co-treated with Dexamethasone co-treated with INS1 protein] results in increased lipid droplet formation], in 3T3-L1 Cells (PMID 31470850)
- Rosiglitazone inhibits the reaction [[Dexamethasone co-treated with the compound co-treated with INS protein] results in increased lipid droplet formation], in 3T3-L1 Cells (PMID 26164185)
- Rosiglitazone promotes the reaction [[the compound co-treated with Dexamethasone co-treated with INS protein] results in increased lipid droplet formation], in 3T3-L1 Cells (PMID 30920877)
- Rosiglitazone promotes the reaction [[Dexamethasone co-treated with INS1 protein co-treated with the compound] results in increased lipid droplet formation], in 3T3-L1 Cells, Fibroblasts (PMID 29094436)
- Rosiglitazone promotes the reaction [[INS protein co-treated with Dexamethasone co-treated with the compound] results in increased lipid droplet formation], in 3T3-L1 Cells (PMID 28595985)
- rotenoisin A inhibits the reaction [[INS1 protein co-treated with Dexamethasone co-treated with the compound] results in increased lipid droplet formation], in 3T3-L1 Cells (PMID 30446312)
- Vitamin K 3 inhibits the reaction [[the compound co-treated with Dexamethasone co-treated with INS1 protein] results in increased lipid droplet formation], in 3T3-L1 Cells (PMID 33945810)
- [the compound co-treated with bisphenol A co-treated with INS protein] results in increased lipid droplet organization, in 3T3-L1 Cells (PMID 26820058)
- [the compound co-treated with butylbenzyl phthalate co-treated with INS protein] results in increased lipid droplet organization, in 3T3-L1 Cells (PMID 26820058)
- Berberine inhibits the reaction [[the compound co-treated with Dexamethasone co-treated with Insulin] results in increased lipid import into cell], in Adipocytes, Cell Line (PMID 37511356)
- [Dexamethasone co-treated with the compound co-treated with INS1 protein] results in increased lipid metabolic process, in 3T3-L1 Cells, Cytoplasm (PMID 18586010)
- Quercetin inhibits the reaction [[Dexamethasone co-treated with the compound co-treated with INS1 protein] results in increased lipid metabolic process], in 3T3-L1 Cells, Cytoplasm (PMID 18586010)
- Chlorpyrifos inhibits the reaction [[Dexamethasone co-treated with the compound co-treated with INS1 protein] results in increased lipid storage], in Embryo, Mammalian, Cell Line, Tumor (PMID 28291828)
- [Dexamethasone co-treated with the compound co-treated with INS1 protein] results in increased lipid storage, in Embryo, Mammalian, Cell Line, Tumor (PMID 28291828)
- the compound results in increased melanin biosynthetic process, in Skin, Cell Line, Tumor (PMID 26748310)
- 2-(2-amino-3-methoxyphenyl)-4H-1-benzopyran-4-one inhibits the reaction [chaetocin inhibits the reaction [the compound results in increased melanin biosynthetic process]], in Skin, Cell Line, Tumor (PMID 26748310)
- chaetocin inhibits the reaction [the compound results in increased melanin biosynthetic process], in Skin, Cell Line, Tumor (PMID 26748310)
- [mangiferin co-treated with the compound co-treated with Dexamethasone co-treated with INS1 protein] results in increased mitochondrial DNA replication, in Cells, Cultured, Mitochondria (PMID 32417366)
- [Rosiglitazone co-treated with the compound co-treated with Dexamethasone co-treated with INS1 protein] results in increased mitochondrial DNA replication, in Cells, Cultured, Mitochondria (PMID 32417366)
- [quinoxyfen co-treated with Dexamethasone co-treated with the compound co-treated with INS1 protein] results in increased mitochondrion organization, in 3T3-L1 Cells, Mitochondria (PMID 34323617)
- [[quinoxyfen co-treated with Dexamethasone co-treated with the compound co-treated with INS1 protein] results in increased mitochondrion organization] which results in increased expression of SDHA protein, in 3T3-L1 Cells, Mitochondria (PMID 34323617)
- [Rosiglitazone co-treated with Dexamethasone co-treated with the compound co-treated with INS1 protein] results in increased mitochondrion organization, in 3T3-L1 Cells, Mitochondria (PMID 34323617)
- [[Rosiglitazone co-treated with Dexamethasone co-treated with the compound co-treated with INS1 protein] results in increased mitochondrion organization] which results in increased expression of SDHA protein, in 3T3-L1 Cells, Mitochondria (PMID 34323617)
- [the compound co-treated with Dexamethasone co-treated with INS1 protein] results in increased mitotic cell cycle, in 3T3-L1 Cells (PMID 25559859)
- Silybin inhibits the reaction [[the compound co-treated with Dexamethasone co-treated with INS1 protein] results in increased mitotic cell cycle], in 3T3-L1 Cells (PMID 25559859)
- [the compound co-treated with Dexamethasone co-treated with Insulin] affects mitotic cell cycle process, in 3T3-L1 Cells (PMID 36065135)
- lanthanide nitrate affects the reaction [[the compound co-treated with Dexamethasone co-treated with Insulin] affects mitotic cell cycle process], in 3T3-L1 Cells (PMID 36065135)
- [lanthanide nitrate affects the reaction [[the compound co-treated with Dexamethasone co-treated with Insulin] affects mitotic cell cycle process]] which results in increased mitotic S phase, in 3T3-L1 Cells (PMID 36065135)
- 14-deoxy-11,12-didehydroandrographolide inhibits the reaction [[the compound co-treated with Dexamethasone co-treated with INS1 protein] results in increased mitotic S phase], in 3T3-L1 Cells (PMID 30248417)
- [the compound co-treated with Dexamethasone co-treated with INS1 protein] results in increased mitotic S phase, in 3T3-L1 Cells (PMID 30248417)
- [the compound co-treated with Dexamethasone co-treated with INS1 protein] results in increased negative regulation of mitotic cell cycle, in 3T3-L1 Cells (PMID 30409764)
- Acrylamide affects the reaction [[the compound co-treated with Dexamethasone co-treated with INS1 protein] results in increased negative regulation of mitotic cell cycle], in 3T3-L1 Cells (PMID 30409764)
- the compound inhibits the reaction [Carbon Monoxide results in decreased neuron projection extension], in Neocortex (PMID 26582457)
- [licarin A affects the susceptibility to [INS protein co-treated with the compound co-treated with Dexamethasone]] which results in increased positive regulation of brown fat cell differentiation, in Mesenchymal Stem Cells, Cell Line, Tumor (PMID 29288687)
- PRKAA1 gene mutant form inhibits the reaction [[INS1 protein co-treated with Triiodothyronine co-treated with Dexamethasone co-treated with the compound co-treated with Indomethacin] results in increased positive regulation of brown fat cell differentiation], in Adipose Tissue, White, Stromal Cells, Cells, Cultured (PMID 25761413)
- [Dexamethasone co-treated with INS protein co-treated with the compound] results in increased positive regulation of cell fate commitment, in Fibroblasts, Cell Line, Tumor (PMID 30133442)
- [[Dexamethasone co-treated with INS protein co-treated with the compound] results in increased positive regulation of cell fate commitment] which results in increased white fat cell differentiation, in Fibroblasts, Cell Line, Tumor (PMID 30133442)
- [Dexamethasone co-treated with the compound co-treated with INS protein] results in increased positive regulation of cell population proliferation, in 3T3-L1 Cells (PMID 28031460)
- [licarin A affects the susceptibility to [INS protein co-treated with the compound co-treated with Dexamethasone]] which results in increased positive regulation of cell population proliferation, in Mesenchymal Stem Cells, Cell Line, Tumor (PMID 29288687)
- ST6GAL1 protein inhibits the reaction [[Dexamethasone co-treated with the compound co-treated with INS protein] results in increased positive regulation of cell population proliferation], in 3T3-L1 Cells (PMID 28031460)
- [the compound co-treated with bisphenol A co-treated with INS protein] results in increased positive regulation of fat cell differentiation, in 3T3-L1 Cells (PMID 26820058)
- [the compound co-treated with butylbenzyl phthalate co-treated with INS protein] results in increased positive regulation of fat cell differentiation, in 3T3-L1 Cells (PMID 26820058)
- [the compound co-treated with Dexamethasone co-treated with Indomethacin co-treated with INS protein] results in increased positive regulation of fat cell differentiation, in Mesenchymal Stem Cells, Cells, Cultured (PMID 26492236)
- [the compound co-treated with Dexamethasone co-treated with INS protein] results in increased positive regulation of fat cell differentiation, in 3T3-L1 Cells (PMID 23917077, 26820058, 30031040)
- [the compound co-treated with Dexamethasone co-treated with INS protein] results in increased positive regulation of fat cell differentiation, in Adipocytes, Cells, Cultured (PMID 27145005)
- [the compound co-treated with INS protein co-treated with Dexamethasone] results in increased positive regulation of fat cell differentiation, in Mesenchymal Stem Cells, Cell Line, Tumor (PMID 28527915)
- 2,2',4,4',5-brominated diphenyl ether promotes the reaction [[Dexamethasone co-treated with the compound co-treated with INS protein] results in increased positive regulation of fat cell differentiation], in 3T3-L1 Cells (PMID 30903904)
- 2-chloro-5-nitrobenzanilide inhibits the reaction [[bisphenol A co-treated with the compound co-treated with INS protein] results in increased positive regulation of fat cell differentiation], in 3T3-L1 Cells (PMID 27273607)
- 2-chloro-5-nitrobenzanilide inhibits the reaction [[bisphenol S co-treated with the compound co-treated with INS protein] results in increased positive regulation of fat cell differentiation], in 3T3-L1 Cells (PMID 27273607)
- 2-chloro-5-nitrobenzanilide inhibits the reaction [[Rosiglitazone co-treated with the compound co-treated with INS protein] results in increased positive regulation of fat cell differentiation], in 3T3-L1 Cells (PMID 27273607)
- 4-(3-(2-propyl-3-hydroxy-4-acetyl)phenoxy)propyloxyphenoxy acetic acid promotes the reaction [[Dexamethasone co-treated with INS protein co-treated with the compound] results in increased positive regulation of fat cell differentiation], in 3T3-L1 Cells (PMID 15273253)
- 4-nonylphenol promotes the reaction [bisphenol A promotes the reaction [[INS protein co-treated with the compound co-treated with Dexamethasone] results in increased positive regulation of fat cell differentiation]], in 3T3-L1 Cells (PMID 26944108)
- [bisphenol A co-treated with the compound co-treated with INS protein] results in increased positive regulation of fat cell differentiation, in 3T3-L1 Cells (PMID 27273607)
- bisphenol A promotes the reaction [[the compound co-treated with Dexamethasone co-treated with INS protein] results in increased positive regulation of fat cell differentiation], in Adipocytes, Cells, Cultured (PMID 27145005)
- bisphenol A promotes the reaction [[INS protein co-treated with the compound co-treated with Dexamethasone] results in increased positive regulation of fat cell differentiation], in 3T3-L1 Cells (PMID 26944108)
- [bisphenol S co-treated with the compound co-treated with INS protein] results in increased positive regulation of fat cell differentiation, in 3T3-L1 Cells (PMID 27273607)
- butylbenzyl phthalate promotes the reaction [[INS protein co-treated with Dexamethasone co-treated with the compound] results in increased positive regulation of fat cell differentiation], in 3T3-L1 Cells (PMID 28595985)
- butylparaben promotes the reaction [[the compound co-treated with INS protein co-treated with Dexamethasone] results in increased positive regulation of fat cell differentiation], in Mesenchymal Stem Cells, Cell Line, Tumor (PMID 28527915)
- Curcumin inhibits the reaction [butylbenzyl phthalate promotes the reaction [[INS protein co-treated with Dexamethasone co-treated with the compound] results in increased positive regulation of fat cell differentiation]], in 3T3-L1 Cells (PMID 28595985)
- Curcumin inhibits the reaction [[INS protein co-treated with Dexamethasone co-treated with the compound] results in increased positive regulation of fat cell differentiation], in 3T3-L1 Cells (PMID 28595985)
- [Dexamethasone co-treated with the compound co-treated with INS protein co-treated with GW 1929] results in increased positive regulation of fat cell differentiation, in Mesenchymal Stem Cells, Cell Line, Tumor (PMID 30577593)
- [Dexamethasone co-treated with the compound co-treated with INS protein co-treated with Indomethacin co-treated with Rosiglitazone co-treated with Triiodothyronine] results in increased positive regulation of fat cell differentiation, in 3T3-L1 Cells (PMID 27605626)
- [Dexamethasone co-treated with the compound co-treated with INS protein] results in increased positive regulation of fat cell differentiation, in 3T3-L1 Cells (PMID 25851902, 26408789, 27273607)
- [Dexamethasone co-treated with the compound co-treated with INS protein] results in increased positive regulation of fat cell differentiation, in Induced Pluripotent Stem Cells, Cell Line, Tumor (PMID 28285642)
- [Dexamethasone co-treated with the compound co-treated with INS protein] results in increased positive regulation of fat cell differentiation, in Adipocytes, Multipotent Stem Cells, Cell Line (PMID 28285642)
- [Dexamethasone co-treated with the compound co-treated with INS protein] results in increased positive regulation of fat cell differentiation, in 3T3-L1 Cells, Fibroblasts (PMID 32044341)
- [Dexamethasone co-treated with Indomethacin co-treated with INS protein co-treated with the compound] results in increased positive regulation of fat cell differentiation, in Bone Marrow, Mesenchymal Stem Cells (PMID 26824325)
- [Dexamethasone co-treated with INS protein co-treated with the compound] results in increased positive regulation of fat cell differentiation, in 3T3-L1 Cells (PMID 10777552, 17290005, 25617244)
- Diosgenin inhibits the reaction [[Dexamethasone co-treated with the compound co-treated with INS protein] results in increased positive regulation of fat cell differentiation], in 3T3-L1 Cells (PMID 26408789)
- Ethanol inhibits the reaction [[INS protein co-treated with the compound co-treated with Dexamethasone] results in increased positive regulation of fat cell differentiation], in 3T3-L1 Cells (PMID 32171850)
- Fulvestrant inhibits the reaction [Diosgenin inhibits the reaction [[Dexamethasone co-treated with the compound co-treated with INS protein] results in increased positive regulation of fat cell differentiation]], in 3T3-L1 Cells (PMID 26408789)
- GHRL protein inhibits the reaction [[INS protein co-treated with the compound co-treated with Dexamethasone] results in increased positive regulation of fat cell differentiation], in 3T3-L1 Cells (PMID 32171850)
- GW0072 promotes the reaction [[Dexamethasone co-treated with INS protein co-treated with the compound] results in increased positive regulation of fat cell differentiation], in 3T3-L1 Cells (PMID 15273253)
- GW 2331 promotes the reaction [[Dexamethasone co-treated with INS protein co-treated with the compound] results in increased positive regulation of fat cell differentiation], in 3T3-L1 Cells (PMID 15273253)
- [INS protein co-treated with the compound co-treated with Dexamethasone] results in increased positive regulation of fat cell differentiation, in 3T3-L1 Cells (PMID 26944108, 32171850)
- [INS protein co-treated with Dexamethasone co-treated with the compound co-treated with Rosiglitazone] results in increased positive regulation of fat cell differentiation, in 3T3-L1 Cells (PMID 28163246)
- [INS protein co-treated with Dexamethasone co-treated with the compound] results in increased positive regulation of fat cell differentiation, in 3T3-L1 Cells (PMID 28242765, 28595985, 29410257)
- [INS protein co-treated with Dexamethasone co-treated with the compound] results in increased positive regulation of fat cell differentiation, in Bone Marrow, Mesenchymal Stem Cells (PMID 32553695)
- KCNMA1 gene mutant form promotes the reaction [[Dexamethasone co-treated with the compound co-treated with INS protein co-treated with Indomethacin co-treated with Rosiglitazone co-treated with Triiodothyronine] results in increased positive regulation of fat cell differentiation], in 3T3-L1 Cells (PMID 27605626)
- [mercaptosteroid 6 co-treated with the compound co-treated with INS protein] results in increased positive regulation of fat cell differentiation, in 3T3-L1 Cells (PMID 25851902)
- methylparaben promotes the reaction [[the compound co-treated with INS protein co-treated with Dexamethasone] results in increased positive regulation of fat cell differentiation], in Mesenchymal Stem Cells, Cell Line, Tumor (PMID 28527915)
- orientin inhibits the reaction [Tetrachlorodibenzodioxin inhibits the reaction [[Dexamethasone co-treated with the compound co-treated with INS protein] results in increased positive regulation of fat cell differentiation]], in 3T3-L1 Cells, Fibroblasts (PMID 32044341)
- pentagalloylglucose inhibits the reaction [[the compound co-treated with Dexamethasone co-treated with INS protein] results in increased positive regulation of fat cell differentiation], in 3T3-L1 Cells (PMID 30721698)
- perfluorobutanesulfonic acid promotes the reaction [[the compound co-treated with Dexamethasone co-treated with INS protein] results in increased positive regulation of fat cell differentiation], in 3T3-L1 Cells (PMID 30031040)
- Pioglitazone promotes the reaction [[Dexamethasone co-treated with INS protein co-treated with the compound] results in increased positive regulation of fat cell differentiation], in 3T3-L1 Cells (PMID 15273253)
- PPARG protein inhibits the reaction [Diosgenin inhibits the reaction [[Dexamethasone co-treated with the compound co-treated with INS protein] results in increased positive regulation of fat cell differentiation]], in 3T3-L1 Cells (PMID 26408789)
- PPARG protein promotes the reaction [butylparaben promotes the reaction [[the compound co-treated with INS protein co-treated with Dexamethasone] results in increased positive regulation of fat cell differentiation]], in Mesenchymal Stem Cells, Cell Line, Tumor (PMID 28527915)
- puag-haad inhibits the reaction [[Dexamethasone co-treated with the compound co-treated with INS protein co-treated with GW 1929] results in increased positive regulation of fat cell differentiation], in Mesenchymal Stem Cells, Cell Line, Tumor (PMID 30577593)
- puag-haad inhibits the reaction [[Dexamethasone co-treated with the compound co-treated with INS protein] results in increased positive regulation of fat cell differentiation], in 3T3-L1 Cells (PMID 30577593)
- [Rosiglitazone co-treated with the compound co-treated with INS protein] results in increased positive regulation of fat cell differentiation, in 3T3-L1 Cells (PMID 27273607)
- Rosiglitazone inhibits the reaction [Diosgenin inhibits the reaction [[Dexamethasone co-treated with the compound co-treated with INS protein] results in increased positive regulation of fat cell differentiation]], in 3T3-L1 Cells (PMID 26408789)
- Rosiglitazone promotes the reaction [[Dexamethasone co-treated with INS protein co-treated with the compound] results in increased positive regulation of fat cell differentiation], in 3T3-L1 Cells (PMID 15273253)
- Rosiglitazone promotes the reaction [[INS protein co-treated with Dexamethasone co-treated with the compound] results in increased positive regulation of fat cell differentiation], in 3T3-L1 Cells (PMID 28595985)
- ST6GAL1 protein inhibits the reaction [[Dexamethasone co-treated with the compound co-treated with INS protein] results in increased positive regulation of fat cell differentiation], in 3T3-L1 Cells (PMID 28031460)
- Tetrachlorodibenzodioxin inhibits the reaction [[Dexamethasone co-treated with the compound co-treated with INS protein] results in increased positive regulation of fat cell differentiation], in 3T3-L1 Cells, Fibroblasts (PMID 32044341)
- triphenyl phosphate promotes the reaction [[INS protein co-treated with Dexamethasone co-treated with the compound co-treated with Rosiglitazone] results in increased positive regulation of fat cell differentiation], in 3T3-L1 Cells (PMID 28163246)
- 2,2',4,4',5-brominated diphenyl ether promotes the reaction [[Dexamethasone co-treated with the compound co-treated with INS protein] results in increased positive regulation of fat cell proliferation], in 3T3-L1 Cells (PMID 30903904)
- [Dexamethasone co-treated with the compound co-treated with INS protein co-treated with Indomethacin] results in increased positive regulation of fat cell proliferation, in 3T3-L1 Cells (PMID 27605626)
- [Dexamethasone co-treated with the compound co-treated with INS protein] results in increased positive regulation of fat cell proliferation, in 3T3-L1 Cells (PMID 30903904)
- paxilline inhibits the reaction [[Dexamethasone co-treated with the compound co-treated with INS protein co-treated with Indomethacin] results in increased positive regulation of fat cell proliferation], in 3T3-L1 Cells (PMID 27605626)
- [INS protein co-treated with the compound co-treated with Dexamethasone] results in increased positive regulation of intracellular estrogen receptor signaling pathway, in 3T3-L1 Cells (PMID 26944108)
- [Dexamethasone co-treated with the compound co-treated with INS protein co-treated with Indomethacin co-treated with Rosiglitazone co-treated with Triiodothyronine] results in increased positive regulation of large conductance calcium-activated potassium channel activity, in Adipose Tissue, White, Cells, Cultured (PMID 27605626)
- [Dexamethasone co-treated with the compound co-treated with INS protein co-treated with Indomethacin co-treated with Rosiglitazone co-treated with Triiodothyronine] results in increased positive regulation of large conductance calcium-activated potassium channel activity, in 3T3-L1 Cells (PMID 27605626)
- [[Dexamethasone co-treated with the compound co-treated with INS protein co-treated with Indomethacin co-treated with Rosiglitazone co-treated with Triiodothyronine] results in increased positive regulation of large conductance calcium-activated potassium channel activity] which results in increased export of Potassium, in Adipose Tissue, White, Cells, Cultured (PMID 27605626)
- [[Dexamethasone co-treated with the compound co-treated with INS protein co-treated with Indomethacin co-treated with Rosiglitazone co-treated with Triiodothyronine] results in increased positive regulation of large conductance calcium-activated potassium channel activity] which results in increased export of Potassium, in 3T3-L1 Cells (PMID 27605626)
- Ethanol inhibits the reaction [[INS protein co-treated with the compound co-treated with Dexamethasone] results in increased positive regulation of lipid metabolic process], in 3T3-L1 Cells (PMID 32171850)

Compound: 1-Methyl-3-isobutylxanthine (MeSH D015056)
